Events in order:
1. Molecular initiating event: Frustrated phagocytosis [cellular level]
2. Key event: Release, Cytokine [cellular level]
3. Key event: Increased, recruitment of inflammatory cells [tissue level]
4. Key event: Increase, Reactive oxygen species [cellular level]
5. Key event: Increased, DNA damage and mutation [cellular level]
6. Key event: Increase, Cell Proliferation [cellular level]
7. Adverse outcome: Lung cancer [organ level]

Causal links:
- Frustrated phagocytosis -> Release, Cytokine (adjacent)
- Release, Cytokine -> Increased, recruitment of inflammatory cells (adjacent)
- Increased, recruitment of inflammatory cells -> Increase, Reactive oxygen species (adjacent)
- Increase, Reactive oxygen species -> Increased, DNA damage and mutation (adjacent)
- Increased, DNA damage and mutation -> Increase, Cell Proliferation (adjacent)
- Increase, Cell Proliferation -> Lung cancer (adjacent)

Prototypical stressors: High aspect ratio material

Taxa (evidence): mammals
Life stages: Adult
Sex: Unspecific

Name: Frustrated phagocytosis-induced lung cancer
Adverse outcome pathway 303, AOP-Wiki
OECD status: Under Development

Abstract:
Inhalation of materials, including fibres and particles, represents the main route of occupational exposure. The main issue is the biopersistance of these materials in lungs that could lead to chronic pulmonary pathologies such as fibrosis and cancer. Lung tumour is one of the most prevalent cancer in the world and, in general, is often detected at a late stage.
The knowledge related to the induction of lung disease following asbestos exposure led to study the toxicity of high aspect ratio materials (HARMs) in general. It is now well documented that exposure to HARMs could lead to pulmonary inflammation and ROS overproduction. Some studies suggest that lung biopersistence of HARMs is associated with frustrated phagocytosis and material length. The identified gaps regarding the induction of lung cancer following the exposure to HARMs is mainly on the interaction with cells, and no study demonstrated all the key events presented here in the same samples.

Evidence for chemical initiation (Frustrated phagocytosis):
High aspect ratio nanoparticles are not completely engulfed by macrophages due to their long shape (> 10µm) [8, 10].
Some studies analysed the effect of the length of nanoparticles (NPs) on the capacity of macrophages to phagocytose them.
The study of Sweeney et al 2015 demonstrated that treatment of primary human alveolar macrophages by multi-walled carbon nanotubes (MWCNT) similar in term of diameter, specific surface area and purity but differ by their length differentially alter phagocytosis [6]. Indeed, treatment by the longer CNT (median length 19.3 µm) induced frustrated phagocytosis and receptor expression (MARCO) as well as decreased phagocytic ability and migratory capacity in a more extend manner than the shorter CNT (median length 1.1 µm) [6]. Another study analysed the effect of particle morphology on the ability of human monocytic cell line THP-1 to engulf carbon nanotubes [9]. Cells were treated for 24h by two longs CNTs (men length 13 and 36 µm, dimeter 84.89 and 165.02 nm), two tangled CNTs (length 1-5 and 5-20 µm, dimeter 14.84 and 10.40 nm) and one short CNT (length 1-2 µm, diameter 25.7 nm). The authors observed by light microscopy that only the two long CNTs are protruding from the cells. A study on THP-1 cells treated for 4h was conducted with silver nanowires that possess similar diameter but different length (average length: 3, 5, 10, 14 and 28 µm) [8]. The authors observed by bright-field microscopy that the shorter NPs (3 and 5) were fully enclosed by macrophages, while the longer NPs (14 and 28) caused frustrated phagocytosis. In addition, injection of NPs in mouse pleural cavity followed by pleural lavage demonstrated that the shorter (3 and 5) were fully phagocytosed whereas the longer (10) caused frustrated phagocytosis. The authors observed differences between in vitro and in vivo studies in term of sensitivity for the determination of the length threshold that caused frustrated phagocytosis [8]. Finally, Padmore et al showed by time-lapse video microscopy that immortalized MH-S murine alveolar macrophages were able to internalized short glass fibres (mean length 7 µm) whereas the longer fibres were not (mean length 39.3 µm) [7].
All together, these studies could suggest that the threshold for frustrated phagocytosis should be around 10 µm, close to the suggestion formulated by Donaldson et al that fibres longer than 15 µm cause this process [10].

Domain of applicability:
This AOP is applicable to adult (at least to mature lung tissue), to many vertebrate taxons, and to both genders.